MNXR120974: trans-2-enoyl-CoA reductase (NAD(+))

Reaction: NADH + Isocaprenoyl-CoA = 4-methylpentanoyl-CoA + 3 H(+) + NAD(+)
Mass and charge balanced.
Compounds:
- NADH (MNXM10; chebi:57945), C21H27N7O14P2, charge -2, SMILES NC(=O)C1=CN([C@@H]2O[C@H](COP(=O)([O-])OP(=O)([O-])OC[C@H]3O[C@@H](N4C=NC5=C4N=CN=C5N)[C@H](O)[C@@H]3O)[C@@H](O)[C@H]2O)C=CC1
- Isocaprenoyl-CoA (MNXM1371164; keggC:C21090), C27H44N7O17P3S, charge 0, SMILES CC(C)/C=C/C(=O)SCCNC(=O)CCNC(=O)[C@H](O)C(C)(C)COP(=O)(O)OP(=O)(O)OC[C@H]1O[C@@H](N2C=NC3=C2N=CN=C3N)[C@H](O)[C@@H]1OP(=O)(O)O
- 4-methylpentanoyl-CoA (MNXM149082; chebi:131445), C27H42N7O17P3S, charge -4, SMILES CC(C)CCC(=O)SCCNC(=O)CCNC(=O)[C@H](O)C(C)(C)COP(=O)([O-])OP(=O)([O-])OC[C@H]1O[C@@H](N2C=NC3=C2N=CN=C3N)[C@H](O)[C@@H]1OP(=O)([O-])[O-]
- H(+) (MNXM1; mnx:PROTON), H, charge 1, SMILES [H+]
- NAD(+) (MNXM8; chebi:57540), C21H26N7O14P2, charge -1, SMILES NC(=O)C1=CC=C[N+]([C@@H]2O[C@H](COP(=O)([O-])OP(=O)([O-])OC[C@H]3O[C@@H](N4C=NC5=C4N=CN=C5N)[C@H](O)[C@@H]3O)[C@@H](O)[C@H]2O)=C1
EC numbers: 1.3.1.44 (trans-2-enoyl-CoA reductase (NAD(+)))

The same reaction in each source database:
- MetaCyc RXN-17524: 4-methylpentanoyl-CoA + NAD+ <= 4-methylpent-2-enoyl-CoA + NADH + H+
- ModelSEED rxn40585: NAD + 4-methylpentanoyl-CoA = NADH + H+ + 4-methylpent-2-enoyl-CoA
